Pathway figure: Interaction network of key signaling pathway-mRNA-miRNA
Paper: Characterization and analysis of MicroRNA during leg muscle development in embryonic stage of daozhou grey goose. Bin Zeng, et al. Poult Sci. 2025 Sep;104(9). PMC12172856, F7
Text mining of the figure suggests these Homo sapiens genes: MAP3K1, RPS6KA1, CDC42, IRS1, RASGRF2, ZEB2, GDF15, BMPR1B, BMP4, ACVR2B, SNAI1, FST

Caption: Interaction network of key signaling pathway-mRNA-miRNA. (A) MAPK signaling pathway; (B) TGF-β signaling pathway. (The red pentagon in the Fig. represents the signal pathway, the blue oval is the mRNAs corresponding to the signal pathway, and the green rectangle is the miRNAs corresponding to the mRNAs. They all originated from the top 10 most differentially expressed miRNAs from the three comparisons.)
